HIGD2A (Homo sapiens): relations recorded in Comparative Toxicogenomics Database
Pathway Commons computed the links between genes from records about chemicals. Many just mean that two genes share a chemical or a treatment in the cited papers.

HIGD2A has its state changed by AQP7 [PMID 11972053, 32406909]; AQP9 [PMID 11972053, 19341753, 32406909]; AS3MT [PMID 28537708, 32406909]; CTSL [PMID 23968587, 32406909]; GSTO1 [PMID 16930657, 32406909]; PNP [PMID 12928150, 19248796, 32406909]; SLCO1B1 [PMID 16479312, 32406909].
HIGD2A is affected by Lactic Acid [PMID 30851411]; Vitamin E [PMID 19244175]; aflatoxin B1 [PMID 27153756]; arsenite(3-) [PMID 32406909]; chloropicrin [PMID 26352163]; cobalt dichloride [PMID 19376846, 24386269]; doxorubicin [PMID 29803840]; hydralazine [PMID 17183730]; valproic acid [PMID 17183730, 25979313, 29154799].
HIGD2A is in a complex with G3BP1.